Organism: Saccharomyces cerevisiae S288C
Source: Gene Ontology annotations (SGD)

Targets (1):
- RPO41 (S000001858), DNA-directed RNA polymerase: target of mitochondrial transcription factor activity, physical interaction, PMID 7929382

Regulon: MTF1 regulon
Regulator gene: S000004841, RNA polymerase specificity factor
